Automatic matches of the figure's words to Homo sapiens gene names (unchecked): EGF, EGFR, BAD, TP53

Caption: A: The model of the EGFR signaling pathway contains 4 sub-pathways: MAPK pathway, PI3K-AKT pathway, Ca2+signaling pathway, PAK signaling pathway. B, C are parts of the model network visualized by PyBioS. B: The mRNA BAD-1 is produced by the transcription reaction (1) of gene BAD and also takes part in decay reaction (2) and translation-reaction (3), which produces the protein BAD-1 (cytoplasm). The protein BAD-1 takes part in further three reactions that are the decay-reaction (4), phosphorylation reaction (5) and dephosphorylation reaction (6). The phosphorylated protein P-AKT (plasma membrane) catalyzes the phosphorylation reaction, in which protein BAD-1 is phosphorylated into P-BAD-1. Afterwards, the protein P-BAD-1 is then dephosphorylated; C: shows a simplified miRNA biogenesis, target recognition and competitive anti-miRNA effect. (1) miRNA-gene transcription; (2) miRNA translocation (from nucleus into cytoplasm); (3) miRNA-binding-target reaction; (4) miRNA binds to the miRNA inhibitor.
Paper: Modeling of miRNA and Drug Action in the EGFR Signaling Pathway. Jian Li, et al. PLoS One. 2012;7(1):e30140. PMC3256223, F1
Pathway figure: Modeling of miRNA and Drug Action in the EGFR Signaling Pathway
